AMP biosynthesis via salvage pathway in Francisella tularensis subsp. tularensis (strain WY96-3418)

Class: Purine metabolism

Sub-pathway: AMP from ADP
Step 1 of 1: Adenylate kinase, gene adk (FTW_1200), UniProt A4IYJ6, EC 2.7.4.3
  AMP + ATP = 2 ADP [RHEA:12973]
  Location: Cytoplasm
  Evidence for the pathway: by sequence model

Sub-pathway: AMP from adenine
Step 1 of 1: Adenine phosphoribosyltransferase, gene apt (FTW_0154), UniProt A4IW38, EC 2.4.2.7
  AMP + diphosphate = 5-phospho-alpha-D-ribose 1-diphosphate + adenine [RHEA:16609]
  Location: Cytoplasm
  Function: Catalyzes a salvage reaction resulting in the formation of AMP, that is energically less costly than de novo synthesis.
  Evidence for the pathway: by sequence model
